Curated chemical-gene interactions, Comparative Toxicogenomics Database
Organism: Fundulus heteroclitus

The compound results in decreased activity of protein:
- CYP1A (PMID 16268154)

Interactions in context:
- [beta-Naphthoflavone co-treated with the compound] results in decreased activity of CYP1A protein (PMID 16268154)

Compound: dibenzothiophene (MeSH C016366)
